Reaction: L-glutamine + D-Glutamyl-peptide = NH4(+) + 5-Glutamyl-D-glutamyl-peptide
Not balanced or not checked.
Compounds:
- L-glutamine (MNXM37; chebi:58359), C5H10N2O3, charge 0, SMILES NC(=O)CC[C@H]([NH3+])C(=O)[O-]
- D-Glutamyl-peptide (MNXM738967; seedM:cpd12155), C5H9N2O3*, charge 0, SMILES [*]NC(=O)CC[C@@H]([NH3+])C(=O)[O-]
- NH4(+) (MNXM729302; chebi:28938), H4N, charge 1, SMILES [H][N+]([H])([H])[H]
- 5-Glutamyl-D-glutamyl-peptide (MNXM92019; seedM:cpd12429)

The same reaction in each source database:
- ModelSEED: L-Glutamine + D-Glutamyl-peptide = NH3 + H+ + 5-Glutamyl-D-glutamyl-peptide

Names: L-Glutamine:D-glutamyl-peptide 5-glutamyltransferase; D-glutamyltransferase
EC numbers: 2.3.2.1 (D-glutamyltransferase)
Source identifiers: ModelSEED rxn06554
MetaNetX MNXR135285
